EC 3.2.1.25: beta-mannosidase (BRENDA) (part 4 of 4)
Reaction: hydrolysis of terminal, non-reducing beta-D-mannose residues in beta-D-mannosides

Substrates and products in Tremella fuciformis T-7: beta1-4-mannobiose + H2O -> ? [Sone 1978]; Man-(beta1-4)GlcNAc + H2O -> mannose + GlcNAc [Sone 1978]; mannotriose + H2O -> ? (beta1-4-D-mannotriose) [Sone 1978]; p-nitrophenyl-beta-D-mannoside + H2O -> p-nitrophenol + alpha-D-mannose [Sone 1978]

Protein in Thermotoga neapolitana 5068: 5068 [Duffaud 1997]; studied in [Parker 2001]
Substrates and products in Thermotoga neapolitana 5068: p-nitrophenyl-beta-D-mannoside + H2O -> p-nitrophenol + alpha-D-mannose [Duffaud 1997]; p-nitrophenyl beta-D-mannopyranoside + H2O -> p-nitrophenol + beta-D-mannose [Parker 2001]

Protein in Pyrococcus horikoshii DSM 12428: PH0501 (O58237) [Kaper 2002]
Substrates and products in Pyrococcus horikoshii DSM 12428: 4-nitrophenyl beta-D-galactopyranoside + H2O -> 4-nitrophenol + beta-D-galactose (catalytic efficiency (kcat/Km) of the wild-type enzyme for 4-nitrophenyl beta-D-galactopyranoside is 20% compared to catalytic efficiency (kcat/Km) of the wild-type enzyme for 4-nitrophenyl-beta-D-mannopyranoside) [Kaper 2002]; 4-nitrophenyl beta-D-glucopyranoside + H2O -> 4-nitrophenol + beta-D-glucose (catalytic efficiency (kcat/Km) of the wild-type enzyme for 4-nitrophenyl beta-D-glucopyranoside is 26% compared to catalytic efficiency (kcat/Km) of the wild-type enzyme for 4-nitrophenyl beta-D-mannopyranoside. The catalytic efficiency (kcat/Km) of the mutant enzymes Q77R, D206N and Q77R/D206N for 4-nitrophenyl beta-D-glucopyranoside is higher then that for 4-nitrophenyl beta-D-galactopyranoside and 4-nitrophenyl-beta-D-mannopyranoside) [Kaper 2002]; 4-nitrophenyl beta-D-mannopyranoside + H2O -> 4-nitrophenol + beta-D-mannose [Kaper 2002]

Protein in Solanum lycopersicum Mill.: Mill. [Mo 2002]
Natural substrates and products in Solanum lycopersicum Mill.: coincidental and substantial increase in activity of both beta-mannosidase and beta-mannanase after 48 h, following germination, suggests the cooperation of both enzymes in the degradation of endosperm cell wall galactomannan [Mo 2002]
Substrates and products in Solanum lycopersicum Mill.: p-nitrophenyl beta-D-mannopyranoside + H2O -> p-nitrophenol + beta-D-mannopyranose [Mo 2002]

Protein in Thermothielavioides terrestris NRRL 8126: studied in [Araujo 1990b]
Substrates and products in Thermothielavioides terrestris NRRL 8126: 4-nitrophenyl beta-D-mannopyranoside + H2O -> 4-nitrophenol + D-mannose [Araujo 1990b]; locust bean gum + H2O -> ? [Araujo 1990b]

Protein in Bacillus licheniformis / Bacillus subtilis / Brevibacillus brevis / Paenibacillus polymyxa: studied in [Araujo 1990a]
Natural substrates and products in Bacillus licheniformis / Bacillus subtilis / Brevibacillus brevis / Paenibacillus polymyxa: in 4 cultures induced by locust bean gum [Araujo 1990a]

Protein in Cutaneotrichosporon cutaneum JCM 2947: JCM 2947 [Oda 1996]
Substrates and products in Cutaneotrichosporon cutaneum JCM 2947: p-nitrophenyl-beta-D-mannoside + H2O -> p-nitrophenol + alpha-D-mannose (p-nitrophenyl-beta-D-mannopyranoside) [Oda 1996]

Protein in Aspergillus aculeatus F-50: studied in [Kanamasa 2007]
Substrates and products in Aspergillus aculeatus F-50: p-nitrophenyl-beta-D-mannoside + H2O -> p-nitrophenol + alpha-D-mannose [Kanamasa 2007]

Protein in Phlebia radiata 79 / ATCC 64658: studied in [Prendecka 2007]
Substrates and products in Phlebia radiata 79 / ATCC 64658: p-nitrophenyl-beta-D-mannoside + H2O -> p-nitrophenol + alpha-D-mannose [Prendecka 2007]

Protein in synthetic construct: studied in [Ardevol 2010]
Substrates and products in synthetic construct: calculation of conformational free-energy surface of a beta-D-mannopyranose molecule associated with the ideal Stoddart conformational diagram. 1S5 is among the most stable conformers and simultaneously is the most preactivated conformation in terms of elongation/shortening of the C1-O1/C1-O5 bonds, C1-O1 orientation, and charge development at the anomeric carbon. Analysis of the computed free-energy surface gives support to the proposed 1S5-B2,5-OS2 catalytic itinerary. The degree of preactivation of the substrate in glycoside hydrolases is related to the properties of an isolated sugar ring. Introduction of a simple preactivation index integrating several structural, electronic, and energetic properties that can be used to predict the conformation of the substrate in the Michaelis complex of any glycoside hydrolase [Ardevol 2010]

Protein in Bacillus cereus / Niallia circulans / Priestia megaterium: studied in [Araujo 1990a]

Protein in Bacillus sp. (in: Bacteria) N16-5: manA (Q5YEX6) (N16-5) [Zhao 2008]

References:
[Sone 1978] Sone, Y.; Misaki, A. Purification and characterization of beta-D-mannosidase and beta-N-acetyl-D-hexosaminidase of Tremella fuciformis (1978), J. Biochem., 83, 1135-1144.
[Araujo 1990a] Araujo, A.; Ward, O.P. Hemicellulase of Bacillus species: preliminary comparative studies on production and properties of mannanases and galactanases (1990), J. Appl. Bacteriol., 68, 253-261.
[Oda 1996] Oda, Y.; Tonomura, K. Characterization of beta-mannanase and beta-mannosidase secreted from the yeast Trichosporon cutaneum JCM 2947 (1996), Lett. Appl. Microbiol., 22, 173-178.
[Duffaud 1997] Duffaud, G.D.; McCutchen, C.M.; Leduc, P.; Parker, K.N.; Kelly, R.M. Purification and characterisation of extremely thermostable beta-mannanase, beta-mannosidase, and alpha-galactosidase from the hyperthermophilic eubacterium Thermotoga neapolitana 5068 (1997), Appl. Environ. Microbiol., 63, 169-177.
[Kaper 2002] Kaper, T.; van Heusden, H.H.; van Loo, B.; Vasella, A.; van der Oost, J.; de Vos, W.M. Substrate specificity engineering of beta-mannosidase and beta-glucosidase from Pyrococcus by exchange of unique active site residues (2002), Biochemistry, 41, 4147-4155.
[Parker 2001] Parker, K.N.; Chhabra, S.; Lam, D.; Snead, M.A.; Mathur, E.J.; Kelly, R.M. beta-Mannosidase from Thermotoga species (2001), Methods Enzymol., 330, 238-246.
[Mo 2002] Mo, B.; Bewley, J.D. beta-Mannosidase (EC 3.2.1.25) activity during and following germination of tomato (Lycopersicon esculentum Mill.) seeds. Purification, cloning and characterization (2002), Planta, 215, 141-152.
[Kanamasa 2007] Kanamasa, S.; Kawaguchi, T.; Takada, G.; Kajiwara, S.; Sumitani, J.; Arai, M. Development of an efficient production method for beta-mannosidase by the creation of an overexpression system in Aspergillus aculeatus (2007), Lett. Appl. Microbiol., 45, 142-147.
[Prendecka 2007] Prendecka, M.; Buczynska, A.; Rogalski, J. Purification and characterization of beta-mannosidases from white rot fungus Phlebia radiata (2007), Pol. J. Microbiol., 56, 139-147.
[Zhao 2008] Zhao, Y.; Zhang, Y.; Gao, F.; Xue, Y.; Zeng, Y.; Ma, Y. Crystallization and preliminary X-ray study of alkaline beta-mannanase from the alkaliphilic Bacillus sp. N16-5 (2008), Acta Crystallogr. Sect. F, 64, 957-959.
[Ardevol 2010] Ardevol, A.; Biarnes, X.; Planas, A.; Rovira, C. The conformational free-energy landscape of beta-D-mannopyranose: evidence for a 1S5 - B2,5 - OS2 catalytic itinerary in beta-mannosidases (2010), J. Am. Chem. Soc., 132, 16058-16065.
[Araujo 1990b] Araujo, A.; Ward, O. Purification and some properties of the mannanases from Thielavia terrestris (1990), J. Ind. Microbiol., 6, 269-274 .